Pathway figure: Tenascin-C expression contributes to pediatric brainstem glioma tumor phenotype and represents a novel biomarker of disease.
Paper: Tenascin-C expression contributes to pediatric brainstem glioma tumor phenotype and represents a novel biomarker of disease. J. Qi, et al. Acta Neuropathol Commun. 2019;7:75. PMC6518697, Fig. 6
Text mining of the figure suggests these Homo sapiens genes: TNC, SCUBE3, LFNG, PDGFRA, HEY2, EMCN, VEGFA, STAT3, SOCS3, NTRK2, SPINK1, AIP, TLL1, ANGPT1, NPR3, BCAN, MMP7, CP, SAA2, DNAH2, DNA2, FHOD3, DENND2A, EZH2, HOXA-AS2, SNHG15, KLF2, LGALS9, EFNA2

Caption: Functional pathways analysis reveals networks of molecular interaction and a potential mechanism of subgroup TNC overexpression in pediatric gliomaPathways analysis was performed to evaluate the biological functions and interactions of differentially expressed genes between TNC cDNA and shRNA cell lines (Log2Fold Change > 2 or < − 2, adjusted p-value < 0.05). a Organismal Development and Small Molecule Biochemistry is indicated as the top network of molecular interaction (22 focus molecules, score 45), with TNC over expression, miRNA30a downregulation, PDGF and NOTCH signaling activation, and interaction with extracellular matrix proteins. These results suggest that the observed biological effects of elevated TNC expression in vitro may be due to these pathway activations. b VEGFRA and STAT3 activation, potentially affected by miRNA30 expression level, are identified as potential upstream regulators of TNC overexpression in a subgroup of DIPGs lacking PDGFRA amplification or mutation. c EZH2 is implicated as a top activated upstream regulator in TNC cDNA (left) relative to TNC shRNA (right) cell lines (activation z-score 1.639, p-value of overlap 0.004), with a direct downstream effect on TNC expression
